SNHG28 (Homo sapiens): relations recorded in Comparative Toxicogenomics Database

SNHG28 is affected by Arsenic [PMID 25304211]; N(alpha)-methyl-L-tryptophan [PMID 31054353]; afimoxifene [PMID 21233418]; cisplatin [PMID 27392435]; estrogen [PMID 21233418]; lead(0) [PMID 28903495]; nickel atom [PMID 24768652, 25583101]; silicon dioxide [PMID 23806026].